Caption: Cartoon models of DR6 signaling (A) DR6-mediated intracellular signaling pathways are showed in four different cells, brain endothelial cell, neurons, HeLa, and HEK293T. In brain endothelial cell, DR6 and TROY complex is involved in angiogenesis and BBB formation. They are regulated by Wnt/β-catenin signaling and engage in crosstalk with the VEGF/VEGFR2 signaling pathway. In neuron cells, DR6 can interact with APP or p75NTR to promote neuronal apoptosis and axonal degeneration. In HeLa cells, DR6 can promote mitochondria-dependent apoptosis through membrane protein PSAP. In HEK293T, DR6 can induce NF-kB pathway and promote cell survival through adaptor protein TRADD. (B) Extracellular signaling pathway of sDR6. In MCF-7 cancer cell line, cleavage of the extracellular region of DR6 by the metalloenzyme MMP-14 leads to the formation of sDR6. This soluble protein can hinder the differentiation of monocytes into immature dendritic cells, thereby inhibiting the body’s immune response. In neurons, sDR6 produced by metalloprotease ADAM10 cleavage can trans-act on Schwann cells and inhibit their proliferation and myelination in the PNS. The intracellular domain is released into the cytosol and rapidly degraded by proteasome.
Paper: A Structural and Functional Perspective of Death Receptor 6. Xiuying Ren, et al. Front Pharmacol. 2022;13:836614. PMC8987162, F3
Pathway figure: Structural and Functional Perspective of Death Receptor 6
